Activation of PPAR leads to Activation of Angiogenic cytokines
Key event relationship 2992, AOP-Wiki
Upstream event: Activation of PPAR
Downstream event: Activation of Angiogenic cytokines

Part of:
- Demethylation of PPAR promotor leading to vascular disrupting effects (AOP 510)